BLK (Homo sapiens): relations recorded in PhosphoSitePlus

BLK controls phosphorylation of CGAS [PMID 30356214, 31544964]; FAM83A [PMID 19835603, 25159151, 36797256]; FCGR2A [PMID 8756631, 16946300, 17360941, 18083107, 21403953, 21552520 and 1 more]; FCGR2B [PMID 8756631, 10704309]; FCGR2C [PMID 8756631, 16946300, 17360941, 18083107, 21403953]; SOCS1 [PMID 31101761].